Pathway figure: The inflammatory response to extracorporeal membrane oxygenation (ECMO)
Paper: The inflammatory response to extracorporeal membrane oxygenation (ECMO): a review of the pathophysiology. Jonathan E. Millar, et al. Crit Care. 2016;20:387. PMC5125043, F1
Text mining of the figure suggests these Homo sapiens genes: C3, C7, C6, C9, IL1B

Caption: The inflammatory response to extracorporeal membrane oxygenation (ECMO). During ECMO, the complement and contact systems are activated as a result of blood-biomaterial interaction. The alternative complement pathway (AP) is primarily responsible for producing the anaphylatoxins C3a and C5a and the membrane attack complex (MAC). This occurs as the result of increased hydrolysis of C3 on the biomaterial surface. The contact system is responsible for producing activated factor XII (FXIIa), which induces the intrinsic coagulation pathway, leading to thrombin formation. Products produced by each of these systems, promote the production of pro-inflammatory cytokines and have direct effects on leukocytes, platelets and the vascular endothelium. In particular, neutrophils are activated, leading to increased neutrophilic infiltration of tissue and eventual organ damage
